Glycolysis in Kluyveromyces marxianus (Yeast) (Candida kefyr)

Class: Carbohydrate degradation

Sub-pathway: D-glyceraldehyde 3-phosphate from glycerone phosphate
Step 1 of 1: Triosephosphate isomerase, gene TPI1, UniProt Q70JN8, EC 5.3.1.1
  D-glyceraldehyde 3-phosphate = dihydroxyacetone phosphate [RHEA:18585]

Sub-pathway: pyruvate from D-glyceraldehyde 3-phosphate
Step 1 of 5: Glyceraldehyde-3-phosphate dehydrogenase 1, gene GAP1, UniProt P84998, EC 1.2.1.12
  D-glyceraldehyde 3-phosphate + phosphate + NAD(+) = (2R)-3-phospho-glyceroyl phosphate + NADH + H(+) [RHEA:10300] PMID:7668042
  Location: Cytoplasm
  Evidence for the pathway: experimental (PMID:7668042)
Step 1 of 5: Glyceraldehyde-3-phosphate dehydrogenase 2, gene GAP2, UniProt Q01077, EC 1.2.1.12
  D-glyceraldehyde 3-phosphate + phosphate + NAD(+) = (2R)-3-phospho-glyceroyl phosphate + NADH + H(+) [RHEA:10300]
  Location: Cytoplasm
Step 1 of 5: Glyceraldehyde-3-phosphate dehydrogenase 3, gene GAP3, UniProt P84999, EC 1.2.1.12
  D-glyceraldehyde 3-phosphate + phosphate + NAD(+) = (2R)-3-phospho-glyceroyl phosphate + NADH + H(+) [RHEA:10300] PMID:7668042
  Location: Cytoplasm
  Evidence for the pathway: experimental (PMID:7668042)
